# ANNAT1, annexin 1 (Arabidopsis thaliana)

Lipid-related gene in the LIPID MAPS Proteome Database (LMP009851). Gene ID 840476. UniProt Q9SYT0.

Synonyms: ANNEXIN; annexin 1; ANNEXIN A1; ATOXY5; F14D7.2; F14D7_2; OXY5
Alternate names: annexin 1
Summary: Encodes a member of the annexin gene family, a diverse, multigene family of calcium-dependent, membrane-binding proteins. The protein was determined to have peroxidase activity. This activity is thought to be dependent on the presence of post-translational modifications (most likely phosphorylation). The protein was shown to be present as a mixture of monomer and homodimer. The homodimerization seems to be dependent on the presence of Ca2+ or H2O2. The dimerization was prevented by the addition of DTT, β-mercaptoethanol and TCEP. Annat1 mRNA is expressed in flowers, roots,leaves and stems and is most abundant in stems. mRNA levels are increased in response to oxidative stress. Developmental expression patterns suggest a role in Golgi-mediated polysaccharide secretion.
Biophysicochemical Properties: pH dependence: Active at pH 7.0 and 9.0, but not at pH 5.5. {ECO:0000269 PubMed:16153598};
Disruption Phenotype: Plants are hypersensitive to osmotic stress and abscisic acid (ABA) during germination and early seedling growth. {ECO:0000269 PubMed:15161963}.
Function: Has a peroxidase activity. May act in counteracting oxidative stress. May also mediate regulated, targeted secretion of Golgi-derived vesicles during seedling development. {ECO:0000269 PubMed:15368128, ECO:0000269 PubMed:16153598}.
Induction: Up-regulated by cold, dehydration, salt, osmotic and oxidative stresses. Up-regulated by abscisic acid (ABA) and salicylic acid (SA). {ECO:0000269 PubMed:15161963, ECO:0000269 PubMed:16531057, ECO:0000269 PubMed:8855345}.
Ptm: Phosphorylated.
Similarity: Belongs to the annexin (TC 1.A.31.1) family. {ECO:0000305}.
Similarity: Contains 4 annexin repeats. {ECO:0000305}.
Subcellular Location: Cytoplasm, cytosol. Membrane. Note=translocate from cytosol to membrane upon salt treatment; this translocation is calcium dependent.
Subunit: Monomer and homodimer. {ECO:0000269 PubMed:16153598}.
Tissue Specificity: Ubiquitous. Most abundant in stems. {ECO:0000269 PubMed:15368128, ECO:0000269 PubMed:8855345}.
GO function: ATP binding (IDA); calcium ion binding (ISS); calcium-dependent phospholipid binding (IEA); copper ion binding (IDA); peroxidase activity (IDA); protein homodimerization activity (IDA); zinc ion binding (IDA)
GO process: calcium ion transmembrane transport (IDA); oxidation-reduction process (IDA); potassium ion export (IDA); response to abscisic acid (IMP); response to cadmium ion (IEP); response to cold (IEP); response to heat (IEP); response to osmotic stress (IMP); response to oxidative stress (IGI); response to salt stress (IEP); response to water deprivation (IEP)
GO component: apoplast (IDA); cell wall (IDA); chloroplast (IDA); chloroplast stroma (IDA); cytosol (IDA); membrane (IDA); mitochondrion (IDA); plasma membrane (IDA); plasmodesma (IDA); thylakoid (IDA); vacuolar membrane (IDA); vacuole (IDA)
Domains: Annexin; Annexin repeat, conserved site; Annexin, plant; Annexin_repeat